Curated chemical-gene interactions, Comparative Toxicogenomics Database (part 4 of 18)
Organism: Homo sapiens

- Rosiglitazone inhibits the reaction [[osteum co-treated with Palmitic Acid co-treated with the compound co-treated with INS protein co-treated with TNF protein co-treated with IL1B protein co-treated with TNF protein] results in increased secretion of CXCL5 protein] (PMID 32613381)
- saroglitazar inhibits the reaction [[osteum co-treated with Palmitic Acid co-treated with the compound co-treated with INS protein co-treated with TNF protein co-treated with IL1B protein co-treated with TNF protein] results in increased secretion of CXCL5 protein] (PMID 32613381)
- Anisomycin inhibits the reaction [rutecarpine inhibits the reaction [the compound results in increased expression of CXCL8 protein]] (PMID 36928891)
- aspalathin inhibits the reaction [the compound results in increased expression of CXCL8 mRNA] (PMID 25338943)
- aspalathin inhibits the reaction [the compound results in increased expression of CXCL8 protein] (PMID 25338943)
- chromic chloride inhibits the reaction [the compound results in increased secretion of CXCL8 protein] (PMID 17665966)
- chromium nicotinic acid complex inhibits the reaction [the compound results in increased secretion of CXCL8 protein] (PMID 17665966)
- Fluorometholone inhibits the reaction [the compound results in increased expression of CXCL8 mRNA] (PMID 35264022)
- Fluorometholone inhibits the reaction [the compound results in increased secretion of CXCL8 protein] (PMID 35264022)
- the compound promotes the reaction [Air Pollutants results in increased expression of CXCL8 mRNA] (PMID 26179980)
- the compound promotes the reaction [Particulate Matter results in increased expression of CXCL8 mRNA] (PMID 26179980)
- the compound results in increased secretion of and results in increased expression of CXCL8 protein (PMID 21682256)
- nothofagin inhibits the reaction [the compound results in increased expression of CXCL8 mRNA] (PMID 25338943)
- nothofagin inhibits the reaction [the compound results in increased expression of CXCL8 protein] (PMID 25338943)
- picolinic acid inhibits the reaction [the compound results in increased secretion of CXCL8 protein] (PMID 17665966)
- Polyphenols inhibits the reaction [the compound results in increased expression of CXCL8 mRNA] (PMID 21682256)
- Polyphenols inhibits the reaction [the compound results in increased expression of CXCL8 protein] (PMID 21682256)
- Resveratrol inhibits the reaction [the compound results in increased expression of CXCL8 protein] (PMID 20578705)
- rutecarpine inhibits the reaction [the compound results in increased expression of CXCL8 mRNA] (PMID 36928891)
- rutecarpine inhibits the reaction [the compound results in increased expression of CXCL8 protein] (PMID 36928891)
- dorsomorphin inhibits the reaction [Rosiglitazone inhibits the reaction [the compound results in increased expression of CYBA protein]] (PMID 17916771)
- manganese(III)-tetrakis(4-benzoic acid)porphyrin inhibits the reaction [the compound results in increased expression of CYBA protein] (PMID 18088078)
- Rosiglitazone inhibits the reaction [the compound results in increased expression of CYBA protein] (PMID 17916771)
- acetovanillone inhibits the reaction [the compound results in increased expression of and results in increased activity of CYBB protein] (PMID 19878672)
- FOXP1 protein inhibits the reaction [the compound results in increased expression of CYBB protein] (PMID 31494106)
- the compound results in increased expression of and results in increased activity of CYBB protein (PMID 19878672)
- Telmisartan inhibits the reaction [the compound results in increased expression of CYBB mRNA] (PMID 34464088)
- Telmisartan inhibits the reaction [the compound results in increased expression of CYBB protein] (PMID 34464088)
- 2-(1,3-benzodioxol-5-yl)-N-(5-methyl-4-(1-(2-methylbenzoyl)-2,3-dihydroindol-5-yl)-1,3-thiazol-2-yl)acetamide inhibits the reaction [ginsenoside Rg3 inhibits the reaction [the compound results in increased expression of CYCS protein]] (PMID 39579577)
- diallyl trisulfide inhibits the reaction [the compound results in increased expression of CYCS protein] (PMID 31115753)
- ginsenoside Rg3 inhibits the reaction [the compound results in increased expression of CYCS protein] (PMID 39579577)
- [the compound co-treated with Deferoxamine] results in increased expression of CYCS mRNA (PMID 33962019)
- Melatonin inhibits the reaction [[the compound co-treated with Deferoxamine] results in increased expression of CYCS mRNA] (PMID 33962019)
- MitoTEMPO inhibits the reaction [the compound results in increased expression of CYCS protein] (PMID 31115753)
- Polyphenols promotes the reaction [the compound results in increased expression of CYP1A1 mRNA] (PMID 21682256)
- [Oxygen co-treated with the compound] inhibits the reaction [[Oxygen deficiency co-treated with the compound deficiency] results in decreased expression of CYP1B1 protein] (PMID 28400208)
- [Oxygen deficiency co-treated with the compound deficiency] results in decreased expression of CYP1B1 protein (PMID 28400208)
- Fatty Acids, Nonesterified promotes the reaction [the compound results in increased expression of CYP2E1 protein] (PMID 39059604)
- jujuboside A inhibits the reaction [Fatty Acids, Nonesterified promotes the reaction [the compound results in increased expression of CYP2E1 protein]] (PMID 39059604)
- N-(oxo-5,6-dihydrophenanthridin-2-yl)-N,N-dimethylacetamide hydrochloride inhibits the reaction [the compound results in decreased expression of CYTB mRNA] (PMID 28478229)
- PARP1 protein affects the reaction [the compound results in decreased expression of CYTB mRNA] (PMID 28478229)
- the compound deficiency promotes the reaction [DAXX protein binds to MAP3K5 protein] (PMID 14505347)
- 2-(1,3-benzodioxol-5-yl)-N-(5-methyl-4-(1-(2-methylbenzoyl)-2,3-dihydroindol-5-yl)-1,3-thiazol-2-yl)acetamide inhibits the reaction [ginsenoside Rg3 inhibits the reaction [the compound results in increased expression of DDIT3 protein]] (PMID 39579577)
- Acetylcysteine inhibits the reaction [the compound results in increased expression of DDIT3 protein] (PMID 39579577)
- Deoxyglucose inhibits the reaction [ginsenoside Re inhibits the reaction [the compound results in increased expression of DDIT3 mRNA]] (PMID 39798073)
- [Galactose co-treated with the compound deficiency] promotes the reaction [Leflunomide results in increased expression of DDIT3 protein] (PMID 29427785)
- ginsenoside Re inhibits the reaction [the compound results in increased expression of DDIT3 mRNA] (PMID 39798073)
- ginsenoside Re inhibits the reaction [the compound results in increased expression of DDIT3 protein] (PMID 39798073)
- [ginsenoside Rg3 co-treated with Acetylcysteine] inhibits the reaction [the compound results in increased expression of DDIT3 protein] (PMID 39579577)
- ginsenoside Rg3 inhibits the reaction [the compound results in increased expression of DDIT3 protein] (PMID 39579577)
- [imeglimin co-treated with the compound] promotes the reaction [Thapsigargin results in increased expression of DDIT3 mRNA] (PMID 34588186)
- DEK protein affects the chemical synthesis of and affects the uptake of the compound (PMID 28558019)
- 2-(1H-indazol-4-yl)-6-(4-methanesulfonylpiperazin-1-ylmethyl)-4-morpholin-4-ylthieno(3,2-d)pyrimidine inhibits the reaction [the compound affects the localization of DGKD protein alternative form] (PMID 22974639)
- 2-(4-morpholinyl)-8-phenyl-4H-1-benzopyran-4-one inhibits the reaction [the compound affects the localization of DGKD protein alternative form] (PMID 22974639)
- [the compound co-treated with Deferoxamine] results in increased expression of DIABLO mRNA (PMID 33962019)
- Melatonin inhibits the reaction [[the compound co-treated with Deferoxamine] results in increased expression of DIABLO mRNA] (PMID 33962019)
- DKK1 protein inhibits the reaction [the compound results in increased expression of FN1 mRNA] (PMID 29163160)
- DKK1 protein inhibits the reaction [the compound results in increased expression of LEF1 mRNA] (PMID 29163160)
- diallyl trisulfide inhibits the reaction [the compound results in increased expression of DNM1L protein] (PMID 31115753)
- [the compound co-treated with Deferoxamine] results in increased expression of DNM1L mRNA (PMID 33962019)
- Melatonin inhibits the reaction [[the compound co-treated with Deferoxamine] results in increased expression of DNM1L mRNA] (PMID 33962019)
- Carvedilol inhibits the reaction [the compound results in increased expression of EDN1 mRNA] (PMID 16428915)
- Carvedilol inhibits the reaction [the compound results in increased expression of EDN1 protein] (PMID 16428915)
- diphenyleneiodonium inhibits the reaction [the compound promotes the reaction [EDN1 protein results in increased chemical synthesis of Inositol 1,4,5-Trisphosphate]] (PMID 20691780)
- the compound promotes the reaction [EDN1 protein results in increased chemical synthesis of Inositol 1,4,5-Trisphosphate] (PMID 20691780)
- pyrazolanthrone inhibits the reaction [the compound results in increased expression of EDN1 mRNA] (PMID 24376792)
- Resveratrol inhibits the reaction [the compound results in increased expression of EDN1 mRNA] (PMID 20960276)
- SB 203580 inhibits the reaction [the compound results in increased expression of EDN1 mRNA] (PMID 24376792)
- U 0126 inhibits the reaction [the compound results in increased expression of EDN1 mRNA] (PMID 24376792)
- EGF protein promotes the reaction [the compound results in increased expression of TGFA mRNA] (PMID 8638660)
- the compound promotes the reaction [EGF protein results in increased expression of TGFA mRNA] (PMID 8638660)
- albiflorin inhibits the reaction [[Palmitic Acid co-treated with the compound] results in increased phosphorylation of EGFR protein] (PMID 37523837)
- [Palmitic Acid co-treated with the compound] results in increased phosphorylation of EGFR protein (PMID 37523837)
- zhenwu decoction inhibits the reaction [[Palmitic Acid co-treated with the compound] results in increased phosphorylation of EGFR protein] (PMID 37523837)
- 2-(1,3-benzodioxol-5-yl)-N-(5-methyl-4-(1-(2-methylbenzoyl)-2,3-dihydroindol-5-yl)-1,3-thiazol-2-yl)acetamide inhibits the reaction [ginsenoside Rg3 inhibits the reaction [the compound results in increased phosphorylation of EIF2AK3 protein]] (PMID 39579577)
- 4-Quinolones analog inhibits the reaction [the compound deficiency results in increased phosphorylation of EIF2AK3 protein] (PMID 31022492)
- [Acetylcysteine co-treated with ginsenoside Rg3] inhibits the reaction [the compound results in increased phosphorylation of EIF2AK3 protein] (PMID 39579577)
- Deoxyglucose inhibits the reaction [ginsenoside Re inhibits the reaction [the compound results in increased phosphorylation of EIF2AK3 protein]] (PMID 39798073)
- ginsenoside Re inhibits the reaction [the compound results in increased phosphorylation of EIF2AK3 protein] (PMID 39798073)
- ginsenoside Rg3 inhibits the reaction [the compound results in increased phosphorylation of EIF2AK3 protein] (PMID 39579577)
- 4-Quinolones analog inhibits the reaction [the compound deficiency results in increased phosphorylation of EIF2S1 protein] (PMID 31022492)
- salubrinal inhibits the reaction [4-Quinolones analog inhibits the reaction [the compound deficiency results in increased phosphorylation of EIF2S1 protein]] (PMID 31022492)
- 2-(2,6-dimethyl-4-(3-(4-(methylthio)phenyl)-3-oxo-1-propenyl)phenoxyl)-2-methylpropanoic acid affects the reaction [[osteum co-treated with Palmitic Acid co-treated with the compound co-treated with INS protein co-treated with TNF protein co-treated with IL1B protein co-treated with TNF protein] affects the expression of ELOVL6 mRNA] (PMID 32613381)
- lanifibranor affects the reaction [[osteum co-treated with Palmitic Acid co-treated with the compound co-treated with INS protein co-treated with TNF protein co-treated with IL1B protein co-treated with TNF protein] affects the expression of ELOVL6 mRNA] (PMID 32613381)
- [osteum co-treated with Palmitic Acid co-treated with the compound co-treated with INS protein co-treated with TNF protein co-treated with IL1B protein co-treated with TNF protein] affects the expression of ELOVL6 mRNA (PMID 32613381)
- (R)-2-(3-((benzoxazol-2-yl-d4 (3-(4-methoxyphenoxy-d7)propyl)amino)methyl)phenoxy) butanoic acid affects the reaction [[osteum co-treated with Palmitic Acid co-treated with the compound co-treated with INS protein co-treated with TNF protein co-treated with IL1B protein co-treated with TNF protein] affects the expression of ELOVL6 mRNA] (PMID 32613381)
- Rosiglitazone affects the reaction [[osteum co-treated with Palmitic Acid co-treated with the compound co-treated with INS protein co-treated with TNF protein co-treated with IL1B protein co-treated with TNF protein] affects the expression of ELOVL6 mRNA] (PMID 32613381)
- saroglitazar affects the reaction [[osteum co-treated with Palmitic Acid co-treated with the compound co-treated with INS protein co-treated with TNF protein co-treated with IL1B protein co-treated with TNF protein] affects the expression of ELOVL6 mRNA] (PMID 32613381)
- [the compound deficiency co-treated with Acetylcysteine] affects the localization of ENDOG protein (PMID 17309078)
- [the compound deficiency co-treated with Tetradecanoylphorbol Acetate] affects the localization of ENDOG protein (PMID 17309078)
- [cobaltous chloride co-treated with the compound] promotes the reaction [HIF1A protein binds to EP300 protein] (PMID 25192544)
- ERCC1 protein affects the reaction [the compound results in increased expression of EP300 mRNA] (PMID 22228707)
- ERCC4 protein affects the reaction [the compound results in increased expression of EP300 mRNA] (PMID 22228707)
- scutellarin inhibits the reaction [[cobaltous chloride co-treated with the compound] promotes the reaction [HIF1A protein binds to EP300 protein]] (PMID 25192544)
- [EPO protein co-treated with the compound] results in increased expression of RUNX2 mRNA (PMID 30894315)
- [EPO protein co-treated with the compound] results in increased expression of RUNX2 protein (PMID 30894315)
- [EPO protein co-treated with the compound] results in increased expression of SP7 mRNA (PMID 30894315)
- [EPO protein co-treated with the compound] results in increased expression of SP7 protein (PMID 30894315)
- [the compound deficiency co-treated with Quercetin] results in increased ubiquitination of ERBB2 protein (PMID 18655187)
- the compound deficiency inhibits the reaction [Quercetin promotes the reaction [ERBB2 protein binds to HSP90AA1 protein]] (PMID 18655187)
- 3-aminobenzamide inhibits the reaction [the compound results in increased expression of ERCC1 mRNA] (PMID 22228707)
- 3-aminobenzamide inhibits the reaction [the compound results in increased expression of ERCC1 protein] (PMID 22228707)
- Curcumin inhibits the reaction [the compound results in increased expression of ERCC1 mRNA] (PMID 22228707)
- Curcumin inhibits the reaction [the compound results in increased expression of ERCC1 protein] (PMID 22228707)
- ERCC1 protein affects the reaction [the compound results in increased expression of ERCC4 mRNA] (PMID 22228707)
- ERCC1 protein affects the reaction [the compound results in increased expression of ERCC4 protein] (PMID 22228707)
- ERCC1 protein affects the reaction [the compound results in increased expression of FN1 mRNA] (PMID 22228707)
- ERCC1 protein affects the reaction [the compound results in increased expression of PARP1 mRNA] (PMID 22228707)
- ERCC4 protein affects the reaction [the compound results in increased expression of ERCC1 mRNA] (PMID 22228707)
- ERCC4 protein affects the reaction [the compound results in increased expression of ERCC1 protein] (PMID 22228707)
- trichostatin A inhibits the reaction [the compound results in increased expression of ERCC1 mRNA] (PMID 22228707)
- trichostatin A inhibits the reaction [the compound results in increased expression of ERCC1 protein] (PMID 22228707)
- 3-aminobenzamide inhibits the reaction [the compound results in increased expression of ERCC4 mRNA] (PMID 22228707)
- 3-aminobenzamide inhibits the reaction [the compound results in increased expression of ERCC4 protein] (PMID 22228707)
- Curcumin inhibits the reaction [the compound results in increased expression of ERCC4 mRNA] (PMID 22228707)
- Curcumin inhibits the reaction [the compound results in increased expression of ERCC4 protein] (PMID 22228707)
- ERCC4 protein affects the reaction [the compound results in increased expression of FN1 mRNA] (PMID 22228707)
- ERCC4 protein affects the reaction [the compound results in increased expression of PARP1 mRNA] (PMID 22228707)
- trichostatin A inhibits the reaction [the compound results in increased expression of ERCC4 mRNA] (PMID 22228707)
- trichostatin A inhibits the reaction [the compound results in increased expression of ERCC4 protein] (PMID 22228707)
- 4-Quinolones analog inhibits the reaction [the compound deficiency results in increased phosphorylation of ERN1 protein] (PMID 31022492)
- aucubin inhibits the reaction [[the compound co-treated with TGFB1 protein] results in increased phosphorylation of ERN1 protein] (PMID 35961541)
- Deoxyglucose inhibits the reaction [ginsenoside Re inhibits the reaction [the compound results in increased phosphorylation of ERN1 protein]] (PMID 39798073)
- ginsenoside Re inhibits the reaction [the compound results in increased phosphorylation of ERN1 protein] (PMID 39798073)
- [the compound co-treated with TGFB1 protein] results in increased phosphorylation of ERN1 protein (PMID 35961541)
- Endosulfan promotes the reaction [ESR1 protein results in increased abundance of the compound] (PMID 31520823)
- ESR1 protein results in increased abundance of the compound (PMID 31520823)
- Fluorometholone inhibits the reaction [the compound results in increased expression of F3 mRNA] (PMID 35264022)
- Fluorometholone inhibits the reaction [the compound results in increased expression of F3 protein] (PMID 35264022)
- avobenzone promotes the reaction [[the compound co-treated with Dexamethasone co-treated with 1-Methyl-3-isobutylxanthine co-treated with INS1 protein] results in increased expression of FABP4 mRNA] (PMID 32407875)
- dioxybenzone promotes the reaction [[the compound co-treated with Dexamethasone co-treated with 1-Methyl-3-isobutylxanthine co-treated with INS1 protein] results in increased expression of FABP4 mRNA] (PMID 32407875)
- [the compound co-treated with Dexamethasone co-treated with 1-Methyl-3-isobutylxanthine co-treated with INS1 protein] results in increased expression of FABP4 mRNA (PMID 32407875)
- oxybenzone promotes the reaction [[the compound co-treated with Dexamethasone co-treated with 1-Methyl-3-isobutylxanthine co-treated with INS1 protein] results in increased expression of FABP4 mRNA] (PMID 32407875)
- [[FAM66C mRNA binds to and results in decreased expression of MIR23 mRNA] which results in increased expression of KCND2 protein] which results in increased import of the compound (PMID 34418280)
- FAM66C mRNA results in increased import of the compound (PMID 34418280)
- dorsomorphin inhibits the reaction [platycodin D inhibits the reaction [the compound results in increased expression of FAS mRNA]] (PMID 23319015)
- dorsomorphin inhibits the reaction [platycodin D inhibits the reaction [the compound results in increased expression of FAS protein]] (PMID 23319015)
- platycodin D inhibits the reaction [the compound results in increased expression of FAS mRNA] (PMID 23319015)
- platycodin D inhibits the reaction [the compound results in increased expression of FAS protein] (PMID 23319015)
- STO 609 inhibits the reaction [platycodin D inhibits the reaction [the compound results in increased expression of FAS mRNA]] (PMID 23319015)
- Allopurinol inhibits the reaction [the compound results in increased expression of FASN protein] (PMID 23647015)
- [the compound results in increased expression of FASN protein] which results in increased abundance of Triglycerides (PMID 18482975)
- [INS protein co-treated with the compound] results in increased expression of FASN mRNA (PMID 19724016)
- PRKAA2 protein promotes the reaction [SIRT1 protein inhibits the reaction [the compound results in increased expression of FASN protein]] (PMID 18482975)
- Quercetin inhibits the reaction [the compound results in increased expression of FASN protein] (PMID 23647015)
- [Resveratrol results in increased activity of SIRT1 protein] inhibits the reaction [[the compound results in increased expression of FASN protein] which results in increased abundance of Triglycerides] (PMID 18482975)
- SIRT1 protein inhibits the reaction [the compound results in increased expression of FASN protein] (PMID 18482975)
- SRT1720 inhibits the reaction [[INS protein co-treated with the compound] results in increased expression of FASN mRNA] (PMID 19724016)
- FGF21 protein affects the uptake of the compound (PMID 15902306)
- indolo(3,2-b)carbazole inhibits the reaction [the compound results in increased expression of FGF21 mRNA] (PMID 27226639)
- Tetrachlorodibenzodioxin inhibits the reaction [the compound results in increased expression of FGF21 mRNA] (PMID 27226639)
- [the compound co-treated with Deferoxamine] results in increased expression of FIS1 mRNA (PMID 33962019)
- Melatonin inhibits the reaction [[the compound co-treated with Deferoxamine] results in increased expression of FIS1 mRNA] (PMID 33962019)
- [the compound co-treated with ICG 001] results in decreased expression of FLT1 protein (PMID 35385194)
- Panax notoginseng extract inhibits the reaction [[the compound co-treated with ICG 001] results in decreased expression of FLT1 protein] (PMID 35385194)
- Panax notoginseng extract inhibits the reaction [the compound results in decreased expression of FLT1 protein] (PMID 35385194)
- 3-aminobenzamide inhibits the reaction [the compound results in increased expression of FN1 mRNA] (PMID 22228707)
- 4-(4-((5-(4,5-dimethyl-2-nitrophenyl)-2-furanyl)methylene)-4,5-dihydro-3-methyl-5-oxo-1H-pyrazol-1-yl)benzoic acid inhibits the reaction [the compound results in increased expression of FN1 protein] (PMID 26045780)
- 6-hydroxy-2,5,7,8-tetramethylchroman-2-carboxylic acid inhibits the reaction [the compound results in increased expression of FN1 mRNA] (PMID 15086456)
- 6-hydroxy-2,5,7,8-tetramethylchroman-2-carboxylic acid inhibits the reaction [the compound results in increased secretion of FN1 protein] (PMID 15086456)
- acetovanillone inhibits the reaction [the compound results in increased secretion of FN1 protein] (PMID 15086456)
- AKT activator SC79 inhibits the reaction [FOXP1 protein inhibits the reaction [the compound results in increased expression of and results in increased secretion of FN1 protein]] (PMID 31494106)
- alpha-Tocopherol inhibits the reaction [the compound results in increased expression of and results in increased secretion of FN1 protein] (PMID 9225831)
- Bosentan inhibits the reaction [the compound results in increased expression of FN1 mRNA] (PMID 12388107)
- Bosentan inhibits the reaction [the compound results in increased expression of FN1 protein] (PMID 12388107)
- BQ 788 inhibits the reaction [the compound results in increased expression of FN1 mRNA] (PMID 12388107)
- calphostin C inhibits the reaction [the compound results in increased secretion of FN1 protein] (PMID 15086456)
- chelerythrine inhibits the reaction [the compound results in increased expression of FN1 protein] (PMID 12388107)
- Curcumin inhibits the reaction [the compound results in increased expression of FN1 mRNA] (PMID 12388107, 22228707)
- Curcumin inhibits the reaction [the compound results in increased expression of FN1 protein] (PMID 12388107)
- diphenyleneiodonium inhibits the reaction [the compound results in increased secretion of FN1 protein] (PMID 15086456)
- FOXP1 protein inhibits the reaction [the compound results in increased expression of and results in increased secretion of FN1 protein] (PMID 31494106)
- FOXP1 protein inhibits the reaction [the compound results in increased expression of FN1 mRNA] (PMID 31494106)
- gingerol inhibits the reaction [the compound results in increased secretion of FN1 protein] (PMID 21829520)
- [the compound results in increased abundance of Reactive Oxygen Species] which results in increased expression of and results in increased secretion of FN1 protein (PMID 15086456)
- the compound results in increased expression of and results in increased secretion of FN1 protein (PMID 15086456, 31494106, 9225831)
- Indomethacin inhibits the reaction [the compound results in increased secretion of FN1 protein] (PMID 16320596)
- MAPK14 protein promotes the reaction [the compound results in increased secretion of FN1 protein] (PMID 21829520)
- MIR142 affects the reaction [TAOK1 mRNA alternative form affects the reaction [the compound results in increased expression of FN1 protein]] (PMID 38124441)
- MIR142 inhibits the reaction [the compound results in increased expression of FN1 protein] (PMID 38124441)
- pyrrolidine dithiocarbamic acid inhibits the reaction [the compound results in increased expression of FN1 mRNA] (PMID 12388107)
- pyrrolidine dithiocarbamic acid inhibits the reaction [the compound results in increased expression of FN1 protein] (PMID 12388107)
- Rotenone inhibits the reaction [the compound results in increased secretion of FN1 protein] (PMID 15086456)
- sitaxsentan inhibits the reaction [the compound results in increased expression of FN1 mRNA] (PMID 12388107)
- SN50 peptide inhibits the reaction [the compound results in increased expression of FN1 mRNA] (PMID 12388107)
- SN50 peptide inhibits the reaction [the compound results in increased expression of FN1 protein] (PMID 12388107)
- SOX6 protein inhibits the reaction [MIR142 inhibits the reaction [the compound results in increased expression of FN1 protein]] (PMID 38124441)
- TAOK1 mRNA alternative form affects the reaction [the compound results in increased expression of FN1 protein] (PMID 38124441)
- trichostatin A inhibits the reaction [the compound results in increased expression of FN1 mRNA] (PMID 22228707)
- Troglitazone inhibits the reaction [the compound results in increased expression of FN1 mRNA] (PMID 17199790)
- [the compound co-treated with Lipopolysaccharides] results in increased expression of FOS protein (PMID 18180316)
- MIR1231 inhibits the reaction [the compound results in increased expression of FOS protein] (PMID 38156429)
- Resveratrol inhibits the reaction [the compound results in increased expression of FOS protein] (PMID 38156429)
- the compound results in increased acetylation of and results in decreased activity of FOXO1 protein (PMID 23494737)
- SIRT3 protein inhibits the reaction [the compound results in increased acetylation of FOXO1 protein] (PMID 23494737)
- polyethylene glycol loxenatide inhibits the reaction [the compound results in decreased expression of FOXO3 protein] (PMID 37417536)
- FOXP1 protein inhibits the reaction [the compound results in increased expression of NOX4 protein] (PMID 31494106)
- FOXP1 protein inhibits the reaction [the compound results in increased phosphorylation of MTOR protein] (PMID 31494106)
- Deoxyglucose inhibits the reaction [G3BP1 protein results in increased uptake of the compound] (PMID 35945655)
- G3BP1 protein results in increased uptake of the compound (PMID 35945655)
- YWHAZ protein affects the reaction [G3BP1 protein results in increased uptake of the compound] (PMID 35945655)
- the compound results in increased stability of and results in increased expression of G6PC1 mRNA (PMID 15767253)
- Deoxyglucose inhibits the reaction [ginsenoside Re inhibits the reaction [the compound results in increased expression of GADD45G protein]] (PMID 39798073)
- SOD2 protein inhibits the reaction [the compound results in decreased activity of and results in increased ADP-ribosylation of GAPDH protein] (PMID 14523042)
- SOD2 protein inhibits the reaction [[the compound results in increased chemical synthesis of Superoxides] which results in decreased activity of GAPDH protein] (PMID 11050244)
- the compound inhibits the reaction [[Niacin results in decreased abundance of Fatty Acids, Nonesterified] which results in increased secretion of GCG protein] (PMID 838844)
- GH1 protein promotes the reaction [the compound results in increased phosphorylation of TBC1D4 protein] (PMID 21559284)
- the compound inhibits the reaction [[Niacin results in decreased abundance of Fatty Acids, Nonesterified] which results in increased secretion of GH1 protein] (PMID 838844)
- [homoeriodictyol co-treated with the compound] results in increased secretion of GHRL protein (PMID 28834253)
- Resveratrol inhibits the reaction [the compound results in increased degradation of GJA1 protein] (PMID 20578705)

Compound: Glucose (MeSH D005947)
